Prephenate dehydrogenase [NADP+] (TYR1, YBR166C, UniProt P20049); also called PRDH

Organism: Saccharomyces cerevisiae S288C
EC: 1.3.1.13
General function: Involved in oxidoreductase activity
Specific function: Prephenate + NADP(+) = 4-hydroxyphenylpyruvate + CO(2) + NADPH

Reactions:
Prephenate + NADP => NADPH + Carbon dioxide + (4-hydroxyphenyl)pyruvic acid
NADP + Prephenate => Carbon dioxide + (4-hydroxyphenyl)pyruvic acid + NADPH

Pathways:
Tyrosine metabolism (PW002441); Phenylalanine, tyrosine and tryptophan biosynthesis (ec00400); Tyrosine metabolism (ec00350)

Metabolites:
NAD; NADH; 4-Hydroxyphenylpyruvic acid; Prephenate; NAD(+); NADPH; NADP; Carbon dioxide; (4-hydroxyphenyl)pyruvic acid

Gene Ontology:
Function: oxidoreductase activity; oxidoreductase activity, acting on the CH-CH group of donors; oxidoreductase activity, acting on the CH-CH group of donors, NAD or NADP as acceptor; prephenate dehydrogenase (NADP+) activity; catalytic activity
Process: cellular amino acid metabolic process; aromatic amino acid family metabolic process; tyrosine metabolic process; tyrosine biosynthetic process; metabolic process; cellular metabolic process; cellular amino acid and derivative metabolic process

References:
PMID 7813418, PMID 14562106, PMID 2697638